FLNB: innate immunity interactions
Curated in InnateDB. Organism: Homo sapiens.

- FLNB interacts with ISG15 (physical association). affinity chromatography technology, PMID 16009940; unspecified method, epithelial cell, cervical cancer cell line, PMID 16009940; anti bait coimmunoprecipitation, PMID 19270716; anti tag coimmunoprecipitation, PMID 19270716; pull down, PMID 19270716
- PLCG1 interacts with FLNB (physical association). peptide array, PMID 17474147
- RAD21 interacts with FLNB (physical association). two hybrid, PMID 22145905
- RNF2 interacts with FLNB (physical association). anti bait coimmunoprecipitation, epithelial cell, prostate gland, PMID 24457600; affinity chromatography technology, PMID 24457600
- SUZ12 interacts with FLNB (physical association). anti bait coimmunoprecipitation, epithelial cell, prostate gland, PMID 24457600; affinity chromatography technology, PMID 24457600